Organism: Escherichia coli K-12 MG1655
EC: 5.4.2.11
General function: Involved in catalytic activity
Specific function: Catalyzes the interconversion of 2-phosphoglycerate and 3-phosphoglycerate

Pathways
fructose metabolism (PW000913); glycerol metabolism (PW000914); glycerol metabolism II (PW000915); glycerol metabolism III (sn-glycero-3-phosphoethanolamine) (PW000916); glycerol metabolism IV (glycerophosphoglycerol) (PW000917); glycerol metabolism V (glycerophosphoserine) (PW000918); glycolysis and pyruvate dehydrogenase (PW000785)

Reactions
2-Phospho-D-glyceric acid => 3-Phospho-D-glycerate (R01518; PMID 22102590)
2-Phospho-D-glyceric acid <=> 3-Phosphoglycerate (PMID 21988831)

Metabolites
2-Phospho-D-glyceric acid; 3-Phospho-D-glycerate; 3-Phosphoglycerate

Gene Ontology
Function: catalytic activity; intramolecular transferase activity; intramolecular transferase activity, phosphotransferases; isomerase activity
Process: alcohol metabolic process; glucose catabolic process; glucose metabolic process; glycolysis; hexose metabolic process; metabolic process; monosaccharide metabolic process; small molecule metabolic process

References
PMID 9278503, PMID 11038361, PMID 11884145, PMID 6125934, PMID 10437801, PMID 16738553, PMID 9298646, PMID 8670822, PMID 8905232, PMID 11101675, PMID 9600841, PMID 18723842

Protein: 2,3-bisphosphoglycerate-dependent phosphoglycerate mutase (gpmA, b0755, UniProt P62707); also called BPG-dependent PGAM, PGAM, Phosphoglyceromutase, dPGM